Curated chemical-gene interactions, Comparative Toxicogenomics Database
Organism: Rattus norvegicus

Effects on cell and tissue processes:
- the compound inhibits the reaction [Baclofen inhibits the reaction [Excitatory Amino Acid Agents affects excitatory postsynaptic potential]], in Supraoptic Nucleus (PMID 8871228)
- the compound inhibits the reaction [Baclofen results in decreased excitatory postsynaptic potential], in Corpus Striatum, Neurons (PMID 8105549)
- the compound inhibits the reaction [Baclofen results in decreased inhibitory postsynaptic potential], in Corpus Striatum, Neurons (PMID 8105549)
- the compound inhibits the reaction [Atrazine results in increased negative regulation of locomotion involved in locomotory behavior] (PMID 28011073)

Compound: saclofen (MeSH C080629)
